Reaction: shikimate:NADP+ 3-oxidoreductase
KEGG reaction R02413

## Equation
Shikimate + NADP+ <=> 3-Dehydroshikimate + NADPH + H+

## Compounds
NADPH (C00005, C21H30N7O17P3)
NADP+ (C00006, C21H29N7O17P3)
H+ (C00080, H)
Shikimate (C00493, C7H10O5)
3-Dehydroshikimate (C02637, C7H8O5)

## Substrate-product pairs
NADPH / NADP+ (RC00001)
Shikimate / 3-Dehydroshikimate (RC00206)

## Pathways
Phenylalanine, tyrosine and tryptophan biosynthesis (map00400)
Metabolic pathways (map01100)
Biosynthesis of secondary metabolites (map01110)
Biosynthesis of amino acids (map01230)

## Modules
Shikimate pathway, phosphoenolpyruvate + erythrose-4P => chorismate (M00022)

## Enzymes
shikimate dehydrogenase (NADP+) (EC 1.1.1.25)
quinate/shikimate dehydrogenase [NAD(P)+] (EC 1.1.1.282)

## Orthologs
shikimate dehydrogenase (aroE, K00014): E. coli aroE
quinate/shikimate dehydrogenase (ydiB, K05887): E. coli ydiB
pentafunctional AROM polypeptide (ARO1, K13830): budding yeast ARO1
3-dehydroquinate dehydratase / shikimate dehydrogenase (aroDE, DHQ-SDH, K13832): Arabidopsis MEE32

## Comment
3-Dehydroshikimate was formerly called "5-Dehydroshikimate" on old nomenclature system of numbering

## Cross-references
RHEA: 17740
